[D-Pro4,D-Trp7,9,10]substance P (4-11)
Type: peptide

Targets:
BB2 receptor [GRPR] (antagonist; pIC50 5.0-5.4; human; PMID 19463875)
BB2 receptor [Grpr] (antagonist; pKi 5.0; rat; PMID 10353842)